# styrene cis-glycol:NAD+ oxidoreductase
KEGG reaction R05354

Equation
Styrene-cis-2,3-dihydrodiol + NAD+ <=> 3-Vinylcatechol + NADH + H+

Compounds
* NAD+ (C00003, C21H28N7O14P2)
* NADH (C00004, C21H29N7O14P2)
* H+ (C00080, H)
* Styrene-cis-2,3-dihydrodiol (C07084, C8H10O2)
* 3-Vinylcatechol (C07085, C8H8O2)

Substrate-product pairs
* NAD+ / NADH (RC00001)
* Styrene-cis-2,3-dihydrodiol / 3-Vinylcatechol (RC00534)

Pathways
* Styrene degradation (map00643)
* Metabolic pathways (map01100)
* Microbial metabolism in diverse environments (map01120)
* Degradation of aromatic compounds (map01220)

Enzymes
* cis-1,2-dihydrobenzene-1,2-diol dehydrogenase (EC 1.3.1.19)

Orthologs
* cis-1,2-dihydrobenzene-1,2-diol/chlorobenzene dihydrodiol dehydrogenase (todD, tcbB, K16269)
